Il17f (MGI:MGI:2676631)
Organism: Mus musculus
Type: Gene Ontology causal activity model

Annotated activities:
- Il17f has cytokine receptor binding; input Il17rc [physical interaction: PMID 17911633]
- Il17f acts causally upstream of or within positive regulation of cytokine production involved in inflammatory response [genetic interaction: PMID 16785495]
- Il17f acts causally upstream of or within positive regulation of transcription by RNA polymerase II [direct assay: PMID 16982811]
Other statements:
- Il17f (located in extracellular region) [direct assay: PMID 17982105]